A drug

[Properties]
Formula: CCl2F2
Exact mass: 119.9345
Mol weight: 120.91

[Efficacy]
Pharmaceutic aid (aerosol propellant)

The drug described above: Dichlorodifluoromethane (NF)
KEGG drug D03789

[Cross-references]
CAS: 75-71-8
PubChem: 17397877
LigandBox: D03789
NIKKAJI: J1.462A
